Syngr2 (MGI:MGI:1328324)
Organism: Mus musculus
Type: Gene Ontology causal activity model

Annotated activities:
- Syngr2 acts causally upstream of or within protein targeting [sequence orthology: PMID 12928441]
- Syngr2 has protein binding; input Slc2a4 [physical interaction: PMID 26629404]
Other statements:
- Syngr2 (located in synaptic vesicle) [direct assay: PMID 12928441]